Reaction: 3 Oxidized-flavodoxins + 2 nitric oxide + 2 L-citrulline + 4 H2O = 3 Reduced-flavodoxins + 4 O2 + 2 L-arginine
Not balanced or not checked.
Compounds:
- Oxidized-flavodoxins (MNXM1105930; seedM:cpd27758)
- nitric oxide (MNXM1107902; chebi:16480), NO, charge 0, SMILES [N]=O
- L-citrulline (MNXM732471; chebi:57743), C6H13N3O3, charge 0, SMILES NC(=O)NCCC[C@H]([NH3+])C(=O)[O-]
- H2O (WATER; mnx:WATER), H2O, charge 0, SMILES [H]O[H]
- Reduced-flavodoxins (MNXM1107626; seedM:cpd28083)
- O2 (MNXM735438; chebi:15379), O2, charge 0, SMILES O=O
- L-arginine (MNXM739527; chebi:32682), C6H15N4O2, charge 1, SMILES NC(=[NH2+])NCCC[C@H]([NH3+])C(=O)[O-]

The same reaction in each source database:
- ModelSEED: 4 O2 + 2 L-Arginine + 4 H+ + 3 Reduced-flavodoxins = 4 H2O + 2 Citrulline + 2 NO + 3 Oxidized-flavodoxins

Names: nitric-oxide synthase (flavodoxin)
EC numbers: 1.14.14.47 (nitric-oxide synthase (flavodoxin))
Source identifiers: ModelSEED rxn40643
MetaNetX MNXR191554
